copper protoporphyrin IX
Homo sapiens, Comparative Toxicogenomics Database, MeSH C092553

Interactions in context:
- copper protoporphyrin IX inhibits the reaction [Cilostazol results in increased expression of HMOX1 protein] (PMID 21660147)
